Srpk1 (SRSF protein kinase 1)
Rattus norvegicus, PhosphoSitePlus kinase-substrate dataset

Notation: residue and position, then seven residues on each side, with modifiable residues in lower case

Substrates (1):
- Rbm20 (RNA binding motif protein 20): S638 YGPERPRsRsPMsRs (in vivo and in vitro, human kinase); S640 PERPRsRsPMsRsLS (in vivo and in vitro, human kinase)
